WDFY2
Organism: Homo sapiens

Complexes listed under this subunit:
1. HT_DM_Cluster369: LSAMP, NEGR1, WDFY1, WDFY2 [Compleat; PMID 22036573]